Relations of Homo sapiens EGLN3 in PathBank, through Pathway Commons
Pathway Commons derived these pairs by rule from the database's reactions. Any PMIDs belong to those reactions, and may not test the pair.

EGLN3 catalyses a step that follows the step catalysed by ABAT; GOT2; GPT [PMID 1931970, 9119391, 11292861, 11292862, 11598268, 11863375 and 16 more]; GPT2; TAT.